MNXR155078: CDP-diacylglycerol: myo-inositol 3-phosphatidyl transferase (20:5(5Z,8Z,11Z,14Z,17Z)/18:2(9Z,12Z))

Reaction: CDP-1,2-diacyl-sn-glycerol(20:5(5Z,8Z,11Z,14Z,17Z)/18:2(9Z,12Z)) (MNXM1092669) + myo-inositol (MNXM1105941) = Phosphatidylinositol(20:5(5Z,8Z,11Z,14Z,17Z)/18:2(9Z,12Z)) (MNXM1093623) + CMP (MNXM1103302)
Not balanced or not checked.
Compounds:
- CDP-1,2-diacyl-sn-glycerol(20:5(5Z,8Z,11Z,14Z,17Z)/18:2(9Z,12Z)) (MNXM1092669; biggM:cdp12dgr205n3182n6)
- myo-inositol (MNXM1105941; chebi:17268), C6H12O6, charge 0, SMILES O[C@H]1[C@H](O)[C@@H](O)[C@H](O)[C@@H](O)[C@H]1O
- Phosphatidylinositol(20:5(5Z,8Z,11Z,14Z,17Z)/18:2(9Z,12Z)) (MNXM1093623; biggM:pail205n3182n6)
- CMP (MNXM1103302; chebi:60377), C9H12N3O8P, charge -2, SMILES NC1=NC(=O)N([C@@H]2O[C@H](COP(=O)([O-])[O-])[C@@H](O)[C@H]2O)C=C1

The same reaction in each source database:
- BiGG CDIPT_EPA_LNA_c (CDP-diacylglycerol: myo-inositol 3-phosphatidyl transferase (20:5(5Z,8Z,11Z,14Z,17Z)/18:2(9Z,12Z))): CMP C9H12N3O8P + H+ + Phosphatidylinositol(20:5(5Z,8Z,11Z,14Z,17Z)/18:2(9Z,12Z)) = Myo-Inositol + CDP-1,2-diacyl-sn-glycerol(20:5(5Z,8Z,11Z,14Z,17Z)/18:2(9Z,12Z))
